PSMG3
Organism: Homo sapiens

Complexes listed under this subunit:
1. PSMG3 x2 [PDB; PDB:2z5e]
2. PAC3-PAC4 complex: PSMG4, PSMG3 [CORUM, Compleat, ComplexPortal; PMID 17707236, 14755292, 30133132, 35451017]